CXCR2 (chemokine (C-X-C motif) receptor 2)
Signalling relations curated in SPIKE. Organism: Homo sapiens.

Member of: Rhodopsin-gamma (family)
Interacts with: PPBP (IP) [PMID 16189514]; GRIA1 (IP) [PMID 12888558]; GNA15 (IP) [PMID 16189514]; CXCL6 (IP) [PMID 16189514]; CXCL2 (IP) [PMID 16189514]; ARRB1 (IP) [PMID 16189514]; CXCL5 (IP) [PMID 16189514]; CXCR2 (IP) [PMID 12888558]; CXCR2 (IP) [PMID 12888558]; CXCL1 (IP) [PMID 16189514]; CXCL3 (IP) [PMID 16189514]